Signed pathway graph from NCI-PID. Organism: Homo sapiens.

ERK1-2 activates or gives rise to (+) ERK1-2-active
S1P/S1P2/G12/G13 is a complex of S1P, G12/G13, S1PR2
S1P/S1P2/G12/G13 activates or gives rise to (+) RHOA
RHOA activates or gives rise to (+) ERK1-2-active; VE-Cadherin
RHOA inhibits (-) PAK1
VE-Cadherin promotes (+) regulation of vascular permeability (process)
S1P/S1P2/Gi is a complex of S1P, Gi family, S1PR2
S1P/S1P2/Gi activates or gives rise to (+) ERK1-2-active; MAPK14; Ca2+; MAPK8
ERK1-2-active activates or gives rise to (+) AP1
AP1 activates or gives rise to (+) AP1; ELK1
S1P/S1P2/Gq is a complex of S1P, Gq family, S1PR2
IRS1 activates or gives rise to (+) PI3K
PI3K activates or gives rise to (+) PAK1
RAC1/GDP activates or gives rise to (+) PAK1
PAK1 activates or gives rise to (+) PAK1
PAK1 promotes (+) chemotaxis (process)

Genes (8): ELK1, IRS1, MAPK14, MAPK8, PAK1, RAC1, RHOA, S1PR2

Pathway: S1P2 pathway